Fatty acid biosynthesis (pathway)

ModelSEED model template for mycobacteria. Each reaction is followed by the functional roles that bring it into a model.

NADH + 2 H+ + But-2-enoyl-[acyl-carrier protein] => NAD + Butyryl-ACP (rxn05322; conditional)
  requires: Enoyl-[acyl-carrier-protein] reductase [NADH] (EC 1.3.1.9) OR enoyl-[acyl-carrier-protein] reductase (NADH) (EC 1.3.1.9)
NADH + 2 H+ + (2E)-Tetradecenoyl-[acp] => NAD + Myristoyl-ACP (rxn05323; conditional)
  requires: Enoyl-[acyl-carrier-protein] reductase [NADH] (EC 1.3.1.9) OR enoyl-[acyl-carrier-protein] reductase (NADH) (EC 1.3.1.9)
NADH + 2 H+ + (2E)-Dodecenoyl-[acp] => NAD + Dodecanoyl-ACP (rxn05324; conditional)
  requires: Enoyl-[acyl-carrier-protein] reductase [NADH] (EC 1.3.1.9) OR enoyl-[acyl-carrier-protein] reductase (NADH) (EC 1.3.1.9)
NADH + H+ + (2E)-Octenoyl-[acp] => NAD + Octanoyl-ACP (rxn05325; conditional)
  requires: Enoyl-[acyl-carrier-protein] reductase [NADH] (EC 1.3.1.9) OR enoyl-[acyl-carrier-protein] reductase (NADH) (EC 1.3.1.9)
NADH + H+ + (2E)-Hexenoyl-[acp] => NAD + Hexanoyl-ACP (rxn05326; conditional)
  requires: Enoyl-[acyl-carrier-protein] reductase [NADH] (EC 1.3.1.9) OR enoyl-[acyl-carrier-protein] reductase (NADH) (EC 1.3.1.9)
NADH + 2 H+ + (2E)-Decenoyl-[acp] => NAD + Decanoyl-ACP (rxn05327; conditional)
  requires: Enoyl-[acyl-carrier-protein] reductase [NADH] (EC 1.3.1.9) OR enoyl-[acyl-carrier-protein] reductase (NADH) (EC 1.3.1.9)
NADH + H+ + (2E)-Hexadecenoyl-[acp] => NAD + hexadecanoyl-acp (rxn05328; conditional)
  requires: Enoyl-[acyl-carrier-protein] reductase [NADH] (EC 1.3.1.9) OR enoyl-[acyl-carrier-protein] reductase (NADH) (EC 1.3.1.9)
(R)-3-Hydroxybutanoyl-[acyl-carrier protein] <=> H2O + But-2-enoyl-[acyl-carrier protein] (rxn05329; conditional)
  requires: 3-hydroxydecanoyl-[acyl-carrier-protein] dehydratase (EC 4.2.1.60) OR (3R)-hydroxymyristoyl-[acyl carrier protein] dehydratase (EC 4.2.1.-)
D-3-Hydroxyhexanoyl-[acp] <=> H2O + (2E)-Hexenoyl-[acp] (rxn05330; conditional)
  requires: 3-hydroxydecanoyl-[acyl-carrier-protein] dehydratase (EC 4.2.1.60) OR (3R)-hydroxymyristoyl-[acyl carrier protein] dehydratase (EC 4.2.1.-)
D-3-Hydroxydodecanoyl-[acp] <=> H2O + (2E)-Dodecenoyl-[acp] (rxn05331; conditional)
  requires: 3-hydroxydecanoyl-[acyl-carrier-protein] dehydratase (EC 4.2.1.60) OR (3R)-hydroxymyristoyl-[acyl carrier protein] dehydratase (EC 4.2.1.-) OR 3-hydroxypalmitoyl-[acyl-carrier-protein] dehydratase (EC 4.2.1.61)
2 H+ + R-3-hydroxypalmitoyl-acyl-carrierprotein- <=> H2O + (2E)-Hexadecenoyl-[acp] (rxn05332; conditional)
  requires: 3-hydroxydecanoyl-[acyl-carrier-protein] dehydratase (EC 4.2.1.60) OR (3R)-hydroxymyristoyl-[acyl carrier protein] dehydratase (EC 4.2.1.-)
(R)-3-Hydroxydecanoyl-[acyl-carrier protein] <=> H2O + H+ + (2E)-Decenoyl-[acp] (rxn05333; conditional)
  requires: 3-hydroxydecanoyl-[acyl-carrier-protein] dehydratase (EC 4.2.1.60) OR (3R)-hydroxymyristoyl-[acyl carrier protein] dehydratase (EC 4.2.1.-) OR 3-hydroxypalmitoyl-[acyl-carrier-protein] dehydratase (EC 4.2.1.61)
(R)-3-Hydroxyoctanoyl-[acyl-carrier protein] <=> H2O + (2E)-Octenoyl-[acp] (rxn05334; conditional)
  requires: 3-hydroxydecanoyl-[acyl-carrier-protein] dehydratase (EC 4.2.1.60) OR (3R)-hydroxymyristoyl-[acyl carrier protein] dehydratase (EC 4.2.1.-) OR 3-hydroxypalmitoyl-[acyl-carrier-protein] dehydratase (EC 4.2.1.61)
HMA <=> H2O + (2E)-Tetradecenoyl-[acp] (rxn05335; conditional)
  requires: 3-hydroxydecanoyl-[acyl-carrier-protein] dehydratase (EC 4.2.1.60) OR (3R)-hydroxymyristoyl-[acyl carrier protein] dehydratase (EC 4.2.1.-)
NADP + 2 H+ + R-3-hydroxypalmitoyl-acyl-carrierprotein- <=> NADPH + 3-oxohexadecanoyl-acp (rxn05336; conditional)
  requires: 3-oxoacyl-[acyl-carrier protein] reductase (EC 1.1.1.100) OR 3-oxoacyl-[acyl-carrier-protein] reductase (EC 1.1.1.100)
NADP + D-3-Hydroxyhexanoyl-[acp] <=> NADPH + 3-Oxohexanoyl-[acp] (rxn05337; conditional)
  requires: 3-oxoacyl-[acyl-carrier protein] reductase (EC 1.1.1.100) OR 3-oxoacyl-[acyl-carrier-protein] reductase (EC 1.1.1.100)
NADP + (R)-3-Hydroxydecanoyl-[acyl-carrier protein] <=> NADPH + H+ + 3-oxodecanoyl-acp (rxn05338; conditional)
  requires: 3-oxoacyl-[acyl-carrier protein] reductase (EC 1.1.1.100) OR 3-oxoacyl-[acyl-carrier-protein] reductase (EC 1.1.1.100)
NADP + (R)-3-Hydroxybutanoyl-[acyl-carrier protein] <=> NADPH + Acetoacetyl-ACP (rxn05339; conditional)
  requires: 3-oxoacyl-[acyl-carrier protein] reductase (EC 1.1.1.100) OR 3-oxoacyl-[acyl-carrier-protein] reductase (EC 1.1.1.100)
NADP + D-3-Hydroxydodecanoyl-[acp] <=> NADPH + 3-oxododecanoyl-acp (rxn05340; conditional)
  requires: 3-oxoacyl-[acyl-carrier protein] reductase (EC 1.1.1.100) OR 3-oxoacyl-[acyl-carrier-protein] reductase (EC 1.1.1.100)
NADP + (R)-3-Hydroxyoctanoyl-[acyl-carrier protein] <=> NADPH + H+ + 3-oxooctanoyl-acp (rxn05341; conditional)
  requires: 3-oxoacyl-[acyl-carrier protein] reductase (EC 1.1.1.100) OR 3-oxoacyl-[acyl-carrier-protein] reductase (EC 1.1.1.100)
NADP + HMA <=> NADPH + 3-oxotetradecanoyl-acp (rxn05342; conditional)
  requires: 3-oxoacyl-[acyl-carrier protein] reductase (EC 1.1.1.100) OR 3-oxoacyl-[acyl-carrier-protein] reductase (EC 1.1.1.100)
Acetyl-CoA + ACP <=> CoA + Acetyl-ACP (rxn05349; conditional)
  requires: 3-oxoacyl-[acyl-carrier-protein] synthase, KASII (EC 2.3.1.41) AND 3-oxoacyl-[acyl-carrier-protein] synthase, KASIII (EC 2.3.1.41)
Malonyl-acyl-carrierprotein- + Acetyl-ACP => CO2 + Acetoacetyl-ACP + ACP (rxn05347; conditional)
  requires: (3-oxoacyl-[acyl-carrier-protein] synthase, KASII (EC 2.3.1.41) AND 3-oxoacyl-[acyl-carrier-protein] synthase, KASIII (EC 2.3.1.41)) OR 3-oxoacyl-[acyl-carrier-protein] synthase, KASI (EC 2.3.1.41)
NADPH + 2 H+ + (2E)-Tetradecenoyl-[acp] => NADP + Myristoyl-ACP (rxn05351; conditional)
  requires: Enoyl-[acyl-carrier-protein] reductase [NADPH] (EC 1.3.1.10)
NADPH + H+ + (2E)-Octenoyl-[acp] => NADP + Octanoyl-ACP (rxn05352; conditional)
  requires: Enoyl-[acyl-carrier-protein] reductase [NADPH] (EC 1.3.1.10)
NADPH + 2 H+ + But-2-enoyl-[acyl-carrier protein] => NADP + Butyryl-ACP (rxn05353; conditional)
  requires: Enoyl-[acyl-carrier-protein] reductase [NADPH] (EC 1.3.1.10)
NADPH + H+ + (2E)-Hexadecenoyl-[acp] => NADP + hexadecanoyl-acp (rxn05354; conditional)
  requires: Enoyl-[acyl-carrier-protein] reductase [NADPH] (EC 1.3.1.10)
NADPH + 2 H+ + (2E)-Dodecenoyl-[acp] => NADP + Dodecanoyl-ACP (rxn05355; conditional)
  requires: Enoyl-[acyl-carrier-protein] reductase [NADPH] (EC 1.3.1.10)
NADPH + 2 H+ + (2E)-Decenoyl-[acp] => NADP + Decanoyl-ACP (rxn05356; conditional)
  requires: Enoyl-[acyl-carrier-protein] reductase [NADPH] (EC 1.3.1.10)
NADPH + H+ + (2E)-Hexenoyl-[acp] => NADP + Hexanoyl-ACP (rxn05357; conditional)
  requires: Enoyl-[acyl-carrier-protein] reductase [NADPH] (EC 1.3.1.10)
CoA + H+ + hexadecanoyl-acp <=> Palmitoyl-CoA + ACP (rxn05458; conditional)
  requires: Malonyl CoA-acyl carrier protein transacylase (EC 2.3.1.39)
H+ + Malonyl-CoA + ACP <=> CoA + Malonyl-acyl-carrierprotein- (rxn05465; conditional)
  requires: Malonyl CoA-acyl carrier protein transacylase (EC 2.3.1.39)
Octanoyl-ACP + Malonyl-acyl-carrierprotein- => CO2 + 3-oxodecanoyl-acp + ACP (rxn05343; conditional)
  requires: (3-oxoacyl-[acyl-carrier-protein] synthase, KASII (EC 2.3.1.41) AND 3-oxoacyl-[acyl-carrier-protein] synthase, KASIII (EC 2.3.1.41)) OR 3-oxoacyl-[acyl-carrier-protein] synthase, KASI (EC 2.3.1.41)
H2O + hexadecanoyl-acp <=> Palmitate + ACP (rxn06033; conditional)
H2O + Octadecenoyl-ACP <=> Oleate + ACP (rxn06251; conditional)
H2O + Dodecanoyl-ACP <=> H+ + ddca + ACP (rxn06556; conditional)
NADPH + H+ + 3-Oxostearoyl-[acp] <=> NADP + 3-Hydroxystearoyl-[acp] (rxn07577; conditional)
  requires: 3-oxoacyl-[acyl-carrier-protein] reductase (EC 1.1.1.100)
3-Hydroxystearoyl-[acp] <=> H2O + (2E)-Octadecenoyl-[acp] (rxn07578; conditional)
NADH + (2E)-Octadecenoyl-[acp] <=> NAD + Stearoyl-[acyl-carrier protein] (rxn07579; conditional)
  requires: Enoyl-[acyl-carrier-protein] reductase [NADH] (EC 1.3.1.9)
H2O + Decanoyl-ACP <=> H+ + Decanoate + ACP (rxn08433; conditional)
H2O + Myristoyl-ACP <=> H+ + Myristic acid + ACP (rxn08434; conditional)
H2O + Octanoyl-ACP <=> H+ + octanoate + ACP (rxn08438; conditional)
H2O + Octadecanoyl-ACP <=> ocdca + ACP (rxn09456; conditional)
Myristoyl-ACP + Malonyl-acyl-carrierprotein- => CO2 + 3-oxohexadecanoyl-acp + ACP (rxn05344; conditional)
  requires: (3-oxoacyl-[acyl-carrier-protein] synthase, KASII (EC 2.3.1.41) AND 3-oxoacyl-[acyl-carrier-protein] synthase, KASIII (EC 2.3.1.41)) OR 3-oxoacyl-[acyl-carrier-protein] synthase, KASI (EC 2.3.1.41)
Dodecanoyl-ACP + Malonyl-acyl-carrierprotein- => CO2 + 3-oxotetradecanoyl-acp + ACP (rxn05345; conditional)
  requires: (3-oxoacyl-[acyl-carrier-protein] synthase, KASII (EC 2.3.1.41) AND 3-oxoacyl-[acyl-carrier-protein] synthase, KASIII (EC 2.3.1.41)) OR 3-oxoacyl-[acyl-carrier-protein] synthase, KASI (EC 2.3.1.41)
Butyryl-ACP + Malonyl-acyl-carrierprotein- => CO2 + 3-Oxohexanoyl-[acp] + ACP (rxn05346; conditional)
  requires: (3-oxoacyl-[acyl-carrier-protein] synthase, KASII (EC 2.3.1.41) AND 3-oxoacyl-[acyl-carrier-protein] synthase, KASIII (EC 2.3.1.41)) OR 3-oxoacyl-[acyl-carrier-protein] synthase, KASI (EC 2.3.1.41)
Decanoyl-ACP + Malonyl-acyl-carrierprotein- => CO2 + 3-oxododecanoyl-acp + ACP (rxn05348; conditional)
  requires: (3-oxoacyl-[acyl-carrier-protein] synthase, KASII (EC 2.3.1.41) AND 3-oxoacyl-[acyl-carrier-protein] synthase, KASIII (EC 2.3.1.41)) OR 3-oxoacyl-[acyl-carrier-protein] synthase, KASI (EC 2.3.1.41)
H+ + Hexanoyl-ACP + Malonyl-acyl-carrierprotein- => CO2 + 3-oxooctanoyl-acp + ACP (rxn05350; conditional)
  requires: (3-oxoacyl-[acyl-carrier-protein] synthase, KASII (EC 2.3.1.41) AND 3-oxoacyl-[acyl-carrier-protein] synthase, KASIII (EC 2.3.1.41)) OR 3-oxoacyl-[acyl-carrier-protein] synthase, KASI (EC 2.3.1.41)
Acetyl-CoA + Malonyl-acyl-carrierprotein- <=> CoA + CO2 + Acetoacetyl-ACP (rxn08766; gapfilling)